Automatic matches of the figure's words to Homo sapiens gene names (unchecked): MCM4, MCM7, MCM3, MCM2, MCM5, MCM6

Caption: A simplified overview of the Rb/E2F pathway. In general, Rb binds to and inhibits E2F, resulting in the altered transcription of numerous S-phase relevant genes. During the G1/S part of the cell cycle, increased CDK activity leads to RB phosphorylation, which causes release and activation of E2F, and an induction of S-phase dependent gene expression. In turn, various inhibitors (CKI) modulate CDK activity. In addition to their well-established role in transcriptional regulation through E2F, both CKIs and Rb bind to and inactivate Mcm2-7; how this inhibition is reverded to facilitate subsequent DNA replication is currently unknown.
Paper: The Mcm2-7 Replicative Helicase: A Promising Chemotherapeutic Target. Nicholas E. Simon, et al. Biomed Res Int. 2014;2014:549719. PMC4163376, Figure 2
Pathway figure: Simplified overview of the Rb/E2F pathway
